A compound

Properties:
- Formula: C7H13N3O2R2

Reactions:
- ATP + Biotin + this compound <=> AMP + Diphosphate + [Methylmalonyl-CoA:pyruvate carboxytransferase] (R04563, EC 6.3.4.9)

This compound is Apo-[methylmalonyl-CoA:pyruvate carboxytransferase].
KEGG compound C04736
Also called: Apo-[methylmalonyl-CoA-carboxyltransferase]

Comment:
- Generic compound in reaction hierarchy

Cross-references:
- PubChem: 7307
